small nucleolar RNA SNOR130
KEGG ortholog K28307
Symbol: SNOR130

## Genes in model organisms
- Arabidopsis thaliana (thale cress): AT3G02045
